Curated lipid reactions of one Zea mays enzyme (SwissLipids):

1. 9-cis-violaxanthin + O2 => 2-cis,4-trans-xanthoxin + (3S,5R,6S)-5,6-epoxy-3-hydroxy-5,6-dihydro-12'-apo-beta-caroten-12'-al (RHEA:16542)
2. O2 + 9'-cis-neoxanthin => (3S,5R,6R)-3,5-dihydroxy-6,7-didehydro-5,6-dihydro-12'-apo-beta-caroten-12'-al + 2-cis,4-trans-xanthoxin (RHEA:19678)

Together, these records describe VP14 (9-cis-epoxycarotenoid dioxygenase 1, chloroplastic, O24592), Zea mays.